Regulated entity: Glutaminolysis
Type: phenotype
Organism: Homo sapiens
Identifier: SIGNOR-PH119

Curated causal relations that act on it:
1. GLS (Glutaminase kidney isoform, mitochondrial) up-regulates the activity of Glutaminolysis (phenotype) (indirect).
  Evidence (PMID 28053289; Homo sapiens): Glutaminase is the rate-limiting enzyme in glutaminolysis and it is encoded by two different genes, GLS and GLS2.
2. L-glutamine zwitterion (small molecule) up-regulates the activity of Glutaminolysis (phenotype) (indirect).
  Evidence (PMID 22749528; Homo sapiens, HeLa cell): Leucine and Glutamine Activate Glutaminolysis and mTORC1
3. glutamine (small molecule) up-regulates the activity of Glutaminolysis (phenotype) (indirect).
  Evidence (PMID 22749528; Homo sapiens, HeLa cell): Leucine and Glutamine Activate Glutaminolysis and mTORC1
4. leucine (small molecule) up-regulates the activity of Glutaminolysis (phenotype) (indirect).
  Evidence (PMID 22749528; Homo sapiens, HeLa cell): Leucine and Glutamine Activate Glutaminolysis and mTORC1